Reaction: ATP + N-Acetyl-D-mannosamine <-> ADP + N-Acetyl-D-mannosamine 6-phosphate (SABIO-RK)

Aeropyrum pernix: glucokinase (EC 2.7.1.2), glk (Q9YA47). Source: The First Archael ATP-Dependent Glucokinase, from the Hyperthermophilic Crenarchaeon Aeropyrum pernix, Represents a Monomeric, Extremely Thermophilic ROK Glucokinase with Broad Hexose Specificity (PMID 12374829).
  - ATP + N-Acetyl-D-mannosamine => N-Acetyl-D-mannosamine 6-phosphate + ADP; rate law Michaelis-Menten; pH 6.2, 90 °C; kcat 0.8 s^-1, concentration(ATP) 0.002 M, concentration(N-Acetyl-D-mannosamine) 0.005 M, concentration(unknown compound) 0.002 mg/ml, Vmax 2.5e-05 katal g^-1
Escherichia coli: N-acylmannosamine kinase (EC 2.7.1.60), nanK (P45425). Source: Identifying latent enzyme activities: substrate ambiguity within modern bacterial sugar kinases (PMID 15157072).
  - N-Acetyl-D-mannosamine + ATP => ADP + N-Acetyl-D-mannosamine 6-phosphate; rate law Michaelis-Menten; recombinant; pH 7.6, 25 °C; kcat 83 s^-1, Km(N-Acetyl-D-mannosamine) 0.00031 M, kcat/Km(N-Acetyl-D-mannosamine) 2.7e+05 M^-1 s^-1
  - N-Acetyl-D-mannosamine + ATP => N-Acetyl-D-mannosamine 6-phosphate + ADP; rate law Michaelis-Menten; recombinant; pH 7.6, 25 °C; Km(ATP) 0.00051 M, kcat 83 s^-1
Escherichia coli: N-acylmannosamine kinase (EC 2.7.1.60), nanK (P45425). Source: Divergent evolution of function in the ROK sugar kinase superfamily: role of enzyme loops in substrate specificity (PMID 17979299).
  - N-Acetyl-D-mannosamine + ATP => N-Acetyl-D-mannosamine 6-phosphate + ADP; rate law Michaelis-Menten; recombinant; pH 7.6, 25 °C; kcat 56 ± 1 s^-1, kcat/Km(N-Acetyl-D-mannosamine) 1.5e+05 ± 1e+04 M^-1 s^-1, Km(N-Acetyl-D-mannosamine) 0.00036 ± 3e-05 M, concentration(ATP) 0.0075 M
  - N-Acetyl-D-mannosamine + ATP => N-Acetyl-D-mannosamine 6-phosphate + ADP; rate law Michaelis-Menten; recombinant; pH 7.6, 25 °C; Km(ATP) 0.00026 ± 1e-05 M, kcat 56 ± 1 s^-1, concentration(ATP) 0.005 to 0.025 M
  - ATP + N-Acetyl-D-mannosamine => ADP + N-Acetyl-D-mannosamine 6-phosphate
  - N-Acetyl-D-mannosamine + ATP => N-Acetyl-D-mannosamine 6-phosphate + ADP
Mus musculus: N-acylmannosamine kinase (EC 2.7.1.60), Nagk (Q9QZ08). Source: Molecular cloning and characterization of murine and human N-acetylglucosamine kinase (PMID 10824116).
  - N-Acetyl-D-mannosamine + ATP => ADP + N-Acetyl-D-mannosamine 6-phosphate; tissue testis; rate law Michaelis-Menten; recombinant; pH 7.5, 37 °C; concentration(ATP) 0.01 M, concentration(N-Acetyl-D-mannosamine) 0.01 M, Km(N-Acetyl-D-mannosamine) 0.004 M
  - ATP + N-Acetyl-D-mannosamine => N-Acetyl-D-mannosamine 6-phosphate + ADP; tissue testis; inhibited by N-Acetyl-D-glucosamine; IC50(N-Acetyl-D-glucosamine) 0.001 M, concentration(N-Acetyl-D-mannosamine 6-phosphate) 0.01 M
Rattus norvegicus: N-acetylglucosamine kinase (EC 2.7.1.59), Nagk (P81799). Source: Purification and characterization of N-acetylglucosamine kinase from rat liver--comparison with UDP-N-acetylglucosamine 2-epimerase/N-acetylmannosamine kinase (PMID 9523722).
  - N-Acetyl-D-mannosamine + ATP => ADP + N-Acetyl-D-mannosamine 6-phosphate; tissue liver; recombinant; pH 7.5; Km(N-Acetyl-D-mannosamine) 0.001 M
Rattus norvegicus: N-acylmannosamine kinase (EC 2.7.1.60).
  - N-Acetyl-D-mannosamine + ATP => ADP + N-Acetyl-D-mannosamine 6-phosphate; rate law Hill Cooperativity; pH 7.5, 37 °C; Hill coefficient(ATP) 1.3 ± 0.09, concentration(ATP) 0 to 0.02 M, Km(ATP) 0.00118 ± 0.00013 M, concentration(N-Acetyl-D-mannosamine) 0 to 0.005 M, Hill coefficient(N-Acetyl-D-mannosamine) 1.42 ± 0.16, Km(N-Acetyl-D-mannosamine) 9.3e-05 ± 3e-06 M, concentration(unknown compound) 5e-05 to 0.0002 mg/ml
  - ATP + N-Acetyl-D-mannosamine => N-Acetyl-D-mannosamine 6-phosphate + ADP; rate law Hill Cooperativity; pH 7.5, 37 °C; Hill coefficient(ATP) 1.05 ± 0.14, Hill coefficient(N-Acetyl-D-mannosamine) 1.17 ± 0.06, concentration(N-Acetyl-D-mannosamine) 0 to 0.005 M, concentration(unknown compound) 5e-05 to 0.0002 mg/ml, Km(N-Acetyl-D-mannosamine) 0.000121 ± 1.5e-05 M, Km(ATP) 0.00167 ± 0.0002 M, concentration(ATP) 0 to 0.02 M
Rattus norvegicus: N-acylmannosamine kinase (EC 2.7.1.60), Gne (O35826). Source: A bifunctional enzyme catalyzes the first two steps in N-acetylneuraminic acid biosynthesis of rat liver. Molecular cloning and functional expression of UDP-N-acetyl-glucosamine 2-epimerase/N-acetylmannosamine kinase (PMID 9305888).
  - N-Acetyl-D-mannosamine + ATP => N-Acetyl-D-mannosamine 6-phosphate + ADP; tissue liver; concentration(ATP) 0.02 M, concentration(N-Acetyl-D-mannosamine) 0.005 M, specific enz. activity 1.083e-07 ± 2.833e-08 katal g^-1
  - ATP + N-Acetyl-D-mannosamine => N-Acetyl-D-mannosamine 6-phosphate + ADP; tissue salivary gland; concentration(ATP) 0.02 M, concentration(N-Acetyl-D-mannosamine) 0.005 M, specific enz. activity 2.833e-08 ± 6.667e-09 katal g^-1
  - N-Acetyl-D-mannosamine + ATP => ADP + N-Acetyl-D-mannosamine 6-phosphate; tissue intestinal mucosa; concentration(N-Acetyl-D-mannosamine) 0.005 M, specific enz. activity 1.667e-08 ± 3.333e-09 katal g^-1, concentration(ATP) 0.02 M